Ergosterol biosynthesis in Candida albicans (strain SC5314 / ATCC MYA-2876) (Yeast)

Class: Steroid metabolism

Sub-pathway: ergosterol from zymosterol
Step 1 of 5: Sterol 24-C-methyltransferase, gene ERG6 (CAALFM_C302150CA), UniProt O74198, EC 2.1.1.41
  zymosterol + S-adenosyl-L-methionine => fecosterol + S-adenosyl-L-homocysteine + H(+) [RHEA:21128] PMID:20946868
  Regulation: Substrate analogs 25-azalanosterol and 24(R,S),25-epiminolanosterol act as inhibitors.
  Evidence for the pathway: experimental (PMID:20946868)
Step 2 of 5: C-8 sterol isomerase ERG2, gene ERG2 (CAALFM_C100800CA), UniProt A0A1D8PCB9, EC 5.-.-.-
  fecosterol => episterol [RHEA:33435]
  Location: Endoplasmic reticulum membrane; Single-pass membrane protein
  Evidence for the pathway: by similarity
Step 3 of 5: Delta(7)-sterol 5(6)-desaturase ERG3, gene ERG3 (CAALFM_C104770CA), UniProt Q59VG6, EC 1.14.19.20
  a Delta(7)-sterol + 2 Fe(II)-[cytochrome b5] + O2 + 2 H(+) => a Delta(5),Delta(7)-sterol + 2 Fe(III)-[cytochrome b5] + 2 H2O [RHEA:54320] PMID:10433965
  Cofactors: Fe cation
  Location: Endoplasmic reticulum membrane; Multi-pass membrane protein
  Function: C-5 sterol desaturase; part of the third module of ergosterol biosynthesis pathway that includes the late steps of the pathwa (PubMed:10433965, PubMed:20733039, PubMed:9000517). ERG3 catalyzes the introduction of a C-5 double bond in the B ring to produce 5-dehydroepisterol (PubMed:10433965). The third module or late pathway involves the ergosterol synthesis itself through consecutive reactions that mainly occur in the endoplasmic reticulum (ER) membrane. Firstly, the squalene synthase ERG9 catalyzes the condensation of 2 farnesyl pyrophosphate moieties to form squalene, which is the precursor of all steroids. Squalene synthase is crucial for balancing the incorporation of farnesyl diphosphate (FPP) into sterol and nonsterol isoprene synthesis. Secondly, the squalene epoxidase ERG1 catalyzes the stereospecific oxidation of squalene to (S)-2,3-epoxysqualene, which is considered to be a rate-limiting enzyme in steroid biosynthesis. Then, the lanosterol synthase ERG7 catalyzes the cyclization of (S)-2,3 oxidosqualene to lanosterol, a reaction that forms the sterol core. In the next steps, lanosterol is transformed to zymosterol through a complex process involving various demethylation, reduction and desaturation reactions. The lanosterol 14-alpha-demethylase ERG11 (also known as CYP51) catalyzes C14-demethylation of lanosterol to produce 4,4'-dimethyl cholesta-8,14,24-triene-3-beta-ol, which is critical for ergosterol biosynthesis. The C-14 reductase ERG24 reduces the C14=C15 double bond of 4,4-dimethyl-cholesta-8,14,24-trienol to produce 4,4-dimethyl-cholesta-8,24-dienol. 4,4-dimethyl-cholesta-8,24-dienol is substrate of the C-4 demethylation complex ERG25-ERG26-ERG27 in which ERG25 catalyzes the three-step monooxygenation required for the demethylation of 4,4-dimethyl and 4alpha-methylsterols, ERG26 catalyzes the oxidative decarboxylation that results in a reduction of the 3-beta-hydroxy group at the C-3 carbon to an oxo group, and ERG27 is responsible for the reduction of the keto group on the C-3. ERG28 has a role as a scaffold to help anchor ERG25, ERG26 and ERG27 to the endoplasmic reticulum and ERG29 regulates the activity of the iron-containing C4-methylsterol oxidase ERG25. Then, the sterol 24-C-methyltransferase ERG6 catalyzes the methyl transfer from S-adenosyl-methionine to the C-24 of zymosterol to form fecosterol. The C-8 sterol isomerase ERG2 catalyzes the reaction which results in unsaturation at C-7 in the B ring of sterols and thus converts fecosterol to episterol. The sterol-C5-desaturase ERG3 then catalyzes the introduction of a C-5 double bond in the B ring to produce 5-dehydroepisterol. The C-22 sterol desaturase ERG5 further converts 5-dehydroepisterol into ergosta-5,7,22,24(28)-tetraen-3beta-ol by forming the C-22(23) double bond in the sterol side chain. Finally, ergosta-5,7,22,24(28)-tetraen-3beta-ol is substrate of the C-24(28) sterol reductase ERG4 to produce ergosterol (Probable).
  Evidence for the pathway: curator inference (PMID:10433965)
Step 4 of 5: C-22 sterol desaturase ERG5, gene ERG5 (CAALFM_C702840CA), UniProt G1UB11, EC 1.14.19.41
  5-dehydroepisterol + NADPH + O2 + H(+) => ergosta-5,7,22,24(28)-tetraen-3beta-ol + NADP(+) + 2 H2O [RHEA:33467]
  Cofactors: heme
  Location: Endoplasmic reticulum membrane; Single-pass membrane protein
  Evidence for the pathway: curator inference (PMID:20547793)
Step 5 of 5: Delta(24(24(1)))-sterol reductase, gene ERG4 (CAALFM_C300760WA), UniProt A0A1D8PJ25, EC 1.3.1.71
  ergosta-5,7,22,24(28)-tetraen-3beta-ol + NADPH + H(+) => ergosterol + NADP(+) [RHEA:18501]
  Location: Endoplasmic reticulum membrane; Multi-pass membrane protein
  Function: C-24(28) sterol reductase; part of the third module of ergosterol biosynthesis pathway that includes the late steps of the pathway (By similarity). Catalyzes the last step of ergosterol biosynthesis by converting ergosta-5,7,22,24(28)-tetraen-3beta-ol into ergosterol (By similarity). The third module or late pathway involves the ergosterol synthesis itself through consecutive reactions that mainly occur in the endoplasmic reticulum (ER) membrane. Firstly, the squalene synthase ERG9 catalyzes the condensation of 2 farnesyl pyrophosphate moieties to form squalene, which is the precursor of all steroids. Squalene synthase is crucial for balancing the incorporation of farnesyl diphosphate (FPP) into sterol and nonsterol isoprene synthesis. Secondly, the squalene epoxidase ERG1 catalyzes the stereospecific oxidation of squalene to (S)-2,3-epoxysqualene, which is considered to be a rate-limiting enzyme in steroid biosynthesis. Then, the lanosterol synthase ERG7 catalyzes the cyclization of (S)-2,3 oxidosqualene to lanosterol, a reaction that forms the sterol core. In the next steps, lanosterol is transformed to zymosterol through a complex process involving various demethylation, reduction and desaturation reactions. The lanosterol 14-alpha-demethylase ERG11 (also known as CYP51) catalyzes C14-demethylation of lanosterol to produce 4,4'-dimethyl cholesta-8,14,24-triene-3-beta-ol, which is critical for ergosterol biosynthesis. The C-14 reductase ERG24 reduces the C14=C15 double bond of 4,4-dimethyl-cholesta-8,14,24-trienol to produce 4,4-dimethyl-cholesta-8,24-dienol. 4,4-dimethyl-cholesta-8,24-dienol is substrate of the C-4 demethylation complex ERG25-ERG26-ERG27 in which ERG25 catalyzes the three-step monooxygenation required for the demethylation of 4,4-dimethyl and 4alpha-methylsterols, ERG26 catalyzes the oxidative decarboxylation that results in a reduction of the 3-beta-hydroxy group at the C-3 carbon to an oxo group, and ERG27 is responsible for the reduction of the keto group on the C-3. ERG28 has a role as a scaffold to help anchor ERG25, ERG26 and ERG27 to the endoplasmic reticulum and ERG29 regulates the activity of the iron-containing C4-methylsterol oxidase ERG25. Then, the sterol 24-C-methyltransferase ERG6 catalyzes the methyl transfer from S-adenosyl-methionine to the C-24 of zymosterol to form fecosterol. The C-8 sterol isomerase ERG2 catalyzes the reaction which results in unsaturation at C-7 in the B ring of sterols and thus converts fecosterol to episterol. The sterol-C5-desaturase ERG3 then catalyzes the introduction of a C-5 double bond in the B ring to produce 5-dehydroepisterol. The C-22 sterol desaturase ERG5 further converts 5-dehydroepisterol into ergosta-5,7,22,24(28)-tetraen-3beta-ol by forming the C-22(23) double bond in the sterol side chain. Finally, ergosta-5,7,22,24(28)-tetraen-3beta-ol is substrate of the C-24(28) sterol reductase ERG4 to produce ergosterol (Probable).
  Evidence for the pathway: by similarity
